foxe3 (ZFIN:ZDB-GENE-061214-6)
GO-CAM causal activity model. Organism: Danio rerio.

Annotated activities:
- foxe3 acts causally upstream of or within lens morphogenesis in camera-type eye [mutant phenotype: PMID 18327772]
- foxe3 acts causally upstream of or within negative regulation of lens fiber cell differentiation [mutant phenotype: PMID 29713869]
- foxe3 acts causally upstream of or within lens development in camera-type eye [mutant phenotype: PMID 16963235]
- foxe3 acts causally upstream of or within eye development [mutant phenotype: PMID 16963235]
- foxe3 acts causally upstream of or within aorta development [mutant phenotype: PMID 26854927]